MNXR99066: coenzyme F430 precursor synthase 4 (cyclization)

Reaction: 15,17-seco-F430-17-acid = Coenzyme f430 precursor 3
Not balanced or not checked.
Compounds:
- 15,17-seco-F430-17-acid (MNXM6645; biggM:sf430a)
- Coenzyme f430 precursor 3 (MNXM7196; biggM:f430p3)

The same reaction in each source database:
- BiGG F430S4: 15,17-seco-F430-17-acid = Coenzyme f430 precursor 3
- ModelSEED rxn10511 (coenzyme F430 precursor synthase 4 (cyclization); F430S4): coenzyme f430 precursor 3 = 15,17-seco-F430-17-acid
